Putative 2-hydroxyacyl-CoA lyase (PXP1, YEL020C, UniProt P39994)

Organism: Saccharomyces cerevisiae S288C
EC: 4.1.2.63
General function: thiamine pyrophosphate binding
Specific function: Catalyzes a carbon-carbon cleavage reaction; cleaves a 2-hydroxy-3-methylacyl-CoA into formyl-CoA and a 2-methyl-branched fatty aldehyde.

Pathways:
isoleucine biosynthesis (PW002476)

Gene Ontology:
Function: cytoplasm; carboxy-lyase activity; magnesium ion binding; thiamine pyrophosphate binding